Automatic matches of the figure's words to Homo sapiens gene names (unchecked): MIA, ATD, AN

Caption: lncRNA target pathway network in AGPS-silenced U251 cells. The regulatory core pathways of differential lncRNAs were identified using a lncRNA-gene-pathway network, indicating the association between lncRNAs and pathways in AGPS-silenced glioma U251 cells. Red represents the higher Degree values, blue represents the lower Degree values and purple represents the middle Degree values. AGPS, alkylglycerone phosphate synthase; lncRNA, long non-coding RNA.
Paper: Effect of alkylglycerone phosphate synthase on the expression levels of lncRNAs in glioma cells and its functional prediction. Lei Chen, et al. Oncol Lett. 2020 Oct;20(4):66. PMC7436103, F7
Pathway figure: lncRNA target pathway network in AGPS-silenced U251 cells
